Candidate Homo sapiens genes, from OCR of the figure and alias matching: PTEN, TSC2, MTOR
Candidate Mus musculus genes, from OCR of the figure and alias matching: Pten, Tsc2, Mtor

Caption: Rosilitazone stimulates NSCLC proliferation by affecting the Akt/mTOR pathway through PPARγ-dependent and PPARγ-independent mechanisms.
Paper: Peroxisome Proliferator-Activated Receptors in Lung Cancer. Venkateshwar G. Keshamouni, et al. PPAR Res. 2007;2007:90289. PMC2220082, F2
Pathway figure: Rosilitazone stimulates NSCLC proliferation by affecting the Akt/mTOR pathway through PPARGamma-dependent and PPARGamma-independent mechanisms
